Lathyrine (cpd05205) in ModelSEED biochemistry

formula C7H10N4O2, charge 0, mass 182.0; SMILES Nc1nccc(C[C@H]([NH3+])C(=O)[O-])n1; InChIKey LIRGSTWGMWYHBN-YFKPBYRVSA-N

Synonyms: L-Lathyrine; beta-(2-amino-pyrimidin-4-yl)alanine

KEGG C08290; MetaCyc LATHYRINE

Formed in:
- L-Alanine + 2-amino-4-carboxypyrimidine => H2O + CO2 + Lathyrine (rxn24011)
- L-Serine + H+ + 2-amino-4-carboxypyrimidine => H2O + CO2 + Lathyrine (rxn24217)
- L-Alanine + H+ + 2-amino-4-carboxypyrimidine + Acceptor <=> CO2 + Lathyrine + Donor-H2 (rxn59974)